Text mining of the figure suggests these Mus musculus genes: Ell, El1, Tnf

Caption: Cross talk between pathways related to major depressive disorder (MDD). The circular nodes represent pathways significantly enriched in the genes in associated with MDD, and each edge represents the cross talk between the two connected pathways, with the width corresponding to strength of the cross talk (i.e., the average of the Jaccard Coefficient and the Overlap Coefficient). The nodes labeled with numbers represent the following pathways: 1, “vascular smooth muscle contraction”; 2, “dilated cardiomyopathy”; 3, “estrogen signaling pathway”; 4, “gap junction”; 5, “inflammatory mediator regulation of TRP channels”; 6, “long‐term potentiation”; 7, “longevity regulated pathway‐multiple species”; 8, “Rap1 signaling pathway”; 9, “neuroactive ligand–receptor interaction”; 10, “amyotrophic lateral sclerosis”; 11, “taste transduction”; 12, “insulin resistance”; 13, “apoptosis”; 14, “AGE‐RAGE signaling pathway in diabetic complications”; and 15, “prolactin signaling pathway”
Paper: Analyzing the genes and pathways related to major depressive disorder via a systems biology approach. Ting Fan, et al. Brain Behav. 2020 Feb;10(2):e01502. PMC7010578, F2
Pathway figure: Cross talk between pathways related to major depressive disorder (MDD)
